Relations of Homo sapiens guanosine in Recon X, through Pathway Commons
Pathway Commons derived these pairs by rule from the database's reactions. Any PMIDs belong to those reactions, and may not test the pair.

guanosine is produced from alpha-D-ribose 1-phosphate(2-) [PMID 2104852, 3029074, 6087295, 6771276, 9305963]; ammonium [PMID 10348987, 14725335]; guanine [PMID 2104852, 3029074, 6087295, 6771276, 9305963]; guanosine 5'-monophosphate(2-) [PMID 1637327, 2129526, 2157703, 2344353, 2848805, 3036115 and 9 more]; xanthosine [PMID 10348987, 14725335].
guanosine is used to produce alpha-D-ribose 1-phosphate(2-) [PMID 2104852, 3029074, 6087295, 6771276, 9305963]; ammonium [PMID 10348987, 14725335]; guanine [PMID 2104852, 3029074, 6087295, 6771276, 9305963]; guanosine 5'-monophosphate(2-); xanthosine [PMID 10348987, 14725335].
guanosine reacts with hydrogenphosphate [PMID 1384322, 2104852, 3029074, 6087295, 6771276, 9305963].